Pathway figure: MTOR pathway
Paper: mTOR-Dependent Cell Survival Mechanisms. Chien-Min Hung, et al. Cold Spring Harb Perspect Biol. 2012 Dec;4(12):a008771. PMC3504431, Figure 1
Automatic matches of the figure's words to Homo sapiens gene names (unchecked): IRS1, PDK1, TSC2, TSC1, RHEB, DEPTOR, ULK1, GRB10

Caption: The mTOR pathway. The mTOR kinase exists in two distinct complexes called mTOR complex 1 (mTORC1) and mTORC2. In addition to mTOR, both complexes also contain mLST8 and DEPTOR. RAPTOR and PRAS40 are unique to mTORC1, whereas RICTOR, mSIN1, and PROTOR are specific to mTORC2. mTORC1 is well known to control cell growth. Although the downstream mechanisms by which mTORC1 controls growth are still being elucidated, several direct mTORC1 substrates have now been validated. For example, mTORC1 can regulate growth by directly phosphorylating S6K1 and 4EBP1, two regulators of protein translation; by regulating autophagy through the direct phosphorylation of ULK1; by regulating lipid metabolism at least in part by phosphorylating Lipin1; and by modulating insulin signaling through Grb10. In cells, mTORC1 activity is controlled by nutrient availability, particularly that of amino acids, through a novel pathway requiring the Rag GTPases. In the presence of amino acids, the Rags deliver mTORC1 to the lysosome, which is thought to be the signaling center for mTORC1-driven growth control (not shown but described in text). Growth factor signaling through PI3K–AKT, as well as numerous stresses, such as energy deprivation and hypoxia, can also impinge on mTORC1 activity through the TSC1–TSC2 complex. TSC2 negatively regulates a small GTPase called Rheb that directly activates mTORC1 by an unknown biochemical mechanism. AKT can also activate mTORC1 by directly phosphorylating PRAS40, which relieves an inhibitory function of this subunit. mTORC2 was discovered more recently, and although it is known to be activated in response to growth factors, the mechanisms are unknown. The best described substrates of mTORC2 are AKT and SGK, which require mTORC2-dependent phosphorylation for full biochemical activity. PKC is also regulated by mTORC2.
